Reaction: sodium molybdate (anhydrous) [side 1] = sodium molybdate (anhydrous) [side 2]
Mass and charge balanced. Transport between compartments.
Compounds:
- sodium molybdate (anhydrous) (MNXM161181; chebi:75215), MoNa2O4, charge 0, SMILES O=[Mo](=O)([O-])[O-].[Na+].[Na+]

The same reaction in each source database:
- ModelSEED: Sodium molybdate [inside] = Sodium molybdate [outside]

Names: TrnRxn_cpd11145

Source identifiers: ModelSEED rxn39111
MetaNetX MNXR182719
